Schematic representation of the general phenylpropanoid pathway leading to major branches of flavonoid biosynthesis and their possible interaction with miRNAs
Contemporary Understanding of miRNA-Based Regulation of Secondary Metabolites Biosynthesis in Plants. Om P. Gupta, et al. Front Plant Sci. 2017;8:374. PMC5372812, Figure 1

(A) Schematic representation of the general phenylpropanoid pathway leading to major branches of flavonoid biosynthesis and their possible interaction with miRNAs. Phe ammonia-lyase (PAL); cinnamate-4-hydroxylase (C4H); 4-coumaroyl:CoA-ligase (4CL); chalcone reductase (CHR), chalcone synthase (CHS); stilbene synthase (STS); chalcone isomerase (CHI); flavanone 3-hydroxylase (F3H); isoflavone synthase (IFS); dihydroflavonol 4-reductase (DFR); isoflavone O-methyltransferase (IOMT); isoflavone 2′-hydroxylase (I2′H); isoflavone reductase (IFR); vestitone reductase (VR); 2′-dihydroxy, 49-methoxyisoflavanol dehydratase (DMID); leucoanthocyanidin dioxygenase (LDOX); O-methyltransferase (OMT); UDPG-flavonoid glucosyl transferase (UFGT); rhamnosyl transferase (RT); flavonol synthase (FLS); leucoanthocyanidin reductase (LAR); anthocyanidin reductase (ANR); anthocyanidin synthase (ANS). (B) Schematic representation of biosynthetic pathway of volatile terpenoid and their possible interaction with miRNAs. acetoacetyl-CoA thiolase (AACT); HMG-CoA synthase (HMGS); HMG-CoA reductase (HMGR); mevalonate kinase (MVK); phosphomevalonate kinase (PMK); mevalonate diphosphate decarboxylase (MVD); isopentenyl diphosphate isomerase (IDI); geranyl diphosphate synthase (GDS); farnesyl diphosphate synthase (FDS); terpene synthase (TPS); DOXP synthase (DXS); DOXP reductoisomerase (DXR); 2-C-methyl-D-erythritol 4-phosphate cytidylyltransferase (MCT); CDP-ME kinase (CMK); 2-C-methyl-D-erythritol 2,4-cyclodiphosphate synthase (MDS); (E)-4-hydroxy-3-methylbut-2-enyl diphosphate synthase (HDS); (E)-4-hydroxy-3-methylbut-2-enyl diphosphate reductase (HDR); geranyl geranyl diphosphate synthase (GGDS).

Possible Homo sapiens genes, matched automatically to the figure's text: STS, IK, MVK, IPMK
